Possible Homo sapiens genes, matched automatically to the figure's text: AKT1, AKT2, AKT3, PTK2, CD40, ARHGEF7, ASCC1, H3P40, RELA, SYT1, GORASP1, WNK1, NFKB1, RELB, REL, NFKB2, TNF, IL10, CXCL8

Caption: PDCoV promotes viral infection by activating ITGαVβ3-FAK-PI3K-AKT signalling pathway, and induces inflammation by activating ITGαVβ3-FAK-PI3K-AKT-nf-κB signalling axis
Paper: Integrin αVβ3 mediates porcine deltacoronavirus infection and inflammatory response through activation of the FAK-PI3K-AKT-nf-κB signalling pathway. Xiaohui Jin, et al. Virulence. 2024 Oct 5;15(1). PMC11457627, F8
Pathway figure: Integrin AVB3 mediates porcine deltacoronavirus infection and inflammatory response through activation of the FAK-PI3K-AKT-nfKB signalling pathway
